CTDSP2 (CTD (carboxy-terminal domain, RNA polymerase II, polypeptide A) small phosphatase 2)
Signalling relations curated in SPIKE. Organism: Homo sapiens.

Interacts with: AR (IP) [PMID 16724108]